4-methyldotriacontane-3,9,11-triol (cpd32325) in ModelSEED biochemistry

formula C33H68O3, charge 0, mass 512.898; SMILES CCCCCCCCCCCCCCCCCCCCC[C@@H](O)C[C@H](O)CCCC[C@H](C)[C@H](O)CC; InChIKey LCBMZQAFNALYOG-LDLFXXLYSA-N

Synonyms: C33-phthiotriol A

MetaCyc CPD-18630

Consumed in:
- S-Adenosyl-L-methionine + 4-methyldotriacontane-3,9,11-triol <=> S-Adenosyl-homocysteine + H+ + 3-methoxy-4-methyldotriacontane-9,11-diol (rxn45476)
- NADP + 4-methyldotriacontane-3,9,11-triol <=> NADPH + H+ + 9,11-dihydroxy-4-methyldotriacontan-3-one (rxn46609)